carbendazim
Oryctolagus cuniculus, Comparative Toxicogenomics Database, MeSH C006698

Interactions in context:
- carbendazim inhibits the reaction [ABCG2 protein results in increased secretion of bisbenzimide ethoxide trihydrochloride] (PMID 27288731)
